2,5-di-tert-butylhydroquinone
Mus musculus, Comparative Toxicogenomics Database, MeSH C019359

Interactions in context:
- NFE2L2 gene mutant form results in increased susceptibility to 2,5-di-tert-butylhydroquinone (PMID 12842875)
- 2,5-di-tert-butylhydroquinone binds to and results in increased activity of PPARG protein (PMID 33049310)
